# UBTF (upstream binding transcription factor)

Organism: Homo sapiens
Source: CollecTRI
Content: signed transcription factor to target gene interactions collected from curated and text-mined resources

Activated targets (1):
- CCND1 (cyclin D1): ExTRI, NTNU curated; PMID 12748295

Targets with no sign in the literature, counted as activated by default (8):
- CREBBP (CREB binding lysine acetyltransferase): ExTRI; PMID 21546905
- MMP3 (matrix metallopeptidase 3): ExTRI; PMID 15970593, 3708692
- POLI (DNA polymerase iota): ExTRI; PMID 10339547, 1502143, 16858408, 16971462, 21151873, 21177859, 9203586
- POLR1A (RNA polymerase I subunit A): ExTRI; PMID 17878937, 21289084
- POLR1E (RNA polymerase I subunit E): ExTRI; PMID 8641287
- RPS6KB1 (ribosomal protein S6 kinase B1): ExTRI; PMID 14612424
- TAF1A (TATA-box binding protein associated factor, RNA polymerase I subunit A): ExTRI; PMID 7491500
- TAF1B (TATA-box binding protein associated factor, RNA polymerase I subunit B): TRRUST; PMID 10082553
